MNXR120046: sn-1 linoleoyl-lipid 6-desaturase

Reaction: 2 a reduced ferredoxin [iron-sulfur] cluster + 2 H(+) + a 1-linoleoyl 2-acyl-[glycerolipid] + O2 = 2 an oxidized ferredoxin [iron-sulfur] cluster + a 1-gamma-linolenoyl 2-acyl-[glycerolipid] + 2 H2O
Mass and charge balanced.
Compounds:
- a reduced ferredoxin [iron-sulfur] cluster (MNXM169; metacycM:Reduced-ferredoxins), Fe2S2*8, charge 1, SMILES [*][*][Fe+2]1([*][*])[S-2][Fe+3]([*][*])([*][*])[S-2]1
- H(+) (MNXM1; mnx:PROTON), H, charge 1, SMILES [H+]
- a 1-linoleoyl 2-acyl-[glycerolipid] (MNXM729058; metacycM:1-Linoleoyl-2-acyl-glycerolipids), C22H36O5*2, charge 0, SMILES [*]OC[C@@H](COC(=O)CCCCCCC/C=C\C/C=C\CCCCC)OC([*])=O
- O2 (MNXM735438; chebi:15379), O2, charge 0, SMILES O=O
- an oxidized ferredoxin [iron-sulfur] cluster (MNXM178; metacycM:Oxidized-ferredoxins), Fe2S2*8, charge 2, SMILES [*][*][Fe+3]1([*][*])[S-2][Fe+3]([*][*])([*][*])[S-2]1
- a 1-gamma-linolenoyl 2-acyl-[glycerolipid] (MNXM729156; metacycM:1-gamma-linolenoyl-2-acyl-glycerolipids), C22H34O5*2, charge 0, SMILES [*]OC[C@@H](COC(=O)CCCC/C=C\C/C=C\C/C=C\CCCCC)OC([*])=O
- H2O (WATER; mnx:WATER), H2O, charge 0, SMILES [H]O[H]
EC numbers: 1.14.19.46 (sn-1 linoleoyl-lipid 6-desaturase)

The same reaction in each source database:
- MetaCyc RXN-16385: a 1-linoleoyl 2-acyl-[glycerolipid] + dioxygen + 2 a reduced ferredoxin [iron-sulfur] cluster + 2 H+ = a 1-gamma-linolenoyl 2-acyl-[glycerolipid] + 2 H2O + 2 an oxidized ferredoxin [iron-sulfur] cluster
